Pathway: AMP biosynthesis via de novo pathway
Organism: Mycobacterium bovis (strain BCG / Pasteur 1173P2)

Class: Purine metabolism

Sub-pathway: AMP from IMP
Step 1 of 2: Adenylosuccinate synthetase, gene purA (BCG_0395c), UniProt A1KFH8, EC 6.3.4.4
  IMP + L-aspartate + GTP = N(6)-(1,2-dicarboxyethyl)-AMP + GDP + phosphate + 2 H(+) [RHEA:15753]
  Cofactors: Mg(2+)
  Location: Cytoplasm
  Evidence for the pathway: by sequence model
